Organism: Arabidopsis thaliana
EC: 6.3.5.4
Copies in the complex: 2

Reactions catalysed
L-Aspartic acid + Water + Adenosine triphosphate + L-Glutamine => L-Asparagine + Hydrogen Ion + Adenosine monophosphate + L-Glutamic acid + Pyrophosphate
L-Aspartic acid + Adenosine triphosphate + Ammonium => L-Asparagine + Adenosine monophosphate + Pyrophosphate + Hydrogen Ion

Function
Essential for nitrogen assimilation, distribution and remobilization within the plant via the phloem.

Enzyme or complex: asparagine synthetase 2 (asparagine synthase (glutamine-hydrolyzing) 2, ASN2, UniProt Q9LV77)